(R)-mevalonate biosynthesis in Cricetulus griseus (Chinese hamster) (Cricetulus barabensis griseus)

Class: Metabolic intermediate biosynthesis

Sub-pathway: (R)-mevalonate from acetyl-CoA
Step 2 of 3: Hydroxymethylglutaryl-CoA synthase, cytoplasmic, gene HMGCS1, UniProt P13704, EC 2.3.3.10
  acetoacetyl-CoA + acetyl-CoA + H2O => (3S)-3-hydroxy-3-methylglutaryl-CoA + CoA + H(+) [RHEA:10188] PMID:2869035
  Location: Cytoplasm
  Function: This enzyme condenses acetyl-CoA with acetoacetyl-CoA to form HMG-CoA, which is converted by HMG-CoA reductase (HMGCR) into mevalonate, a precursor for cholesterol synthesis.
Step 3 of 3: 3-hydroxy-3-methylglutaryl-coenzyme A reductase, gene HMGCR, UniProt P00347, EC 1.1.1.34
  (3S)-3-hydroxy-3-methylglutaryl-CoA + 2 NADPH + 2 H(+) => (R)-mevalonate + 2 NADP(+) + CoA [RHEA:15989]
  Regulation: Regulated by a negative feedback mechanism through sterols and non-sterol metabolites derived from mevalonate (By similarity). Phosphorylation at Ser-871 down-regulates the catalytic activity (PubMed:8415689).
  Location: Endoplasmic reticulum membrane; Multi-pass membrane protein. Peroxisome membrane; Multi-pass membrane protein
